Relations of Homo sapiens BRAP in Comparative Toxicogenomics Database, through Pathway Commons

BRAP is affected by FR900359 [PMID 37730182]; Glyphosate [PMID 31295307]; Lactic Acid [PMID 30851411]; N(alpha)-methyl-L-tryptophan [PMID 31054353]; Resveratrol [PMID 23557933]; Zinc deficiency [PMID 18593933]; caffeine [PMID 35688186]; coumarin [PMID 35688186]; cyclosporin A [PMID 20106945, 25562108]; ethyl methanesulfonate [PMID 23649840]; methyl methanesulfonate [PMID 23649840, 26011545]; naphthoquinone [PMID 23811387]; paracetamol [PMID 22230336, 26690555, 33387578]; testosterone [PMID 33359661]; urethane [PMID 28818685]; valproic acid [PMID 25979313].